Reaction: alpha-L-fructofuranose [side 1] + H(+) [side 1] + ADP [side 1] + phosphate [side 1] = alpha-L-fructofuranose [side 2] + ATP [side 1] + H2O [side 1]
Mass and charge balanced. Transport between compartments.
Compounds:
- alpha-L-fructofuranose (MNXM1107272; chebi:37727), C6H12O6, charge 0, SMILES OC[C@@H]1O[C@](O)(CO)[C@H](O)[C@H]1O
- H(+) (MNXM1; mnx:PROTON), H, charge 1, SMILES [H+]
- ADP (MNXM40333; chebi:456216), C10H12N5O10P2, charge -3, SMILES NC1=NC=NC2=C1N=CN2[C@@H]1O[C@H](COP(=O)([O-])OP(=O)([O-])[O-])[C@@H](O)[C@H]1O
- phosphate (MNXM9; chebi:43474), HO4P, charge -2, SMILES [H]OP(=O)([O-])[O-]
- ATP (MNXM3; chebi:30616), C10H12N5O13P3, charge -4, SMILES NC1=NC=NC2=C1N=CN2[C@@H]1O[C@H](COP(=O)([O-])OP(=O)([O-])OP(=O)([O-])[O-])[C@@H](O)[C@H]1O
- H2O (WATER; mnx:WATER), H2O, charge 0, SMILES [H]O[H]

The same reaction in each source database:
- ModelSEED: H2O [inside] + ATP [inside] + alpha-L-fructofuranose [outside] = ADP [inside] + Phosphate [inside] + H+ [inside] + alpha-L-fructofuranose [inside]

Names: monosaccharide-transporting ATPase; 3.6.3.17-RXN.ce.metaexp.CPD-10729_CPD-10729; ATP phosphohydrolase (monosaccharide-importing)
EC numbers: 3.6.3.17 (Transferred entry: 7.5.2.8)
Source identifiers: ModelSEED rxn18375
MetaNetX MNXR174697
